Reaction: H2O + Methyl caffeate <-> Methanol + Caffeate (SABIO-RK)

Talaromyces stipitatus: feruloyl esterase (EC 3.1.1.73), faeC (Q70Y21). Source: Production and characterization of the Talaromyces stipitatus feruloyl esterase FAEC in Pichia pastoris: identification of the nucleophilic serine (PMID 12767807).
  - H2O + Methyl caffeate => Methanol + Caffeate; rate law Michaelis-Menten; recombinant; pH 6, 37 °C; Km(Methyl caffeate) 0 to 5e-06 M, concentration(Methyl caffeate) 2e-05 to 0.001 M